Causal activity model. Organism: Homo sapiens.

1. activity of DUT [mutant phenotype: PMID 15322254]
   is causally upstream of or within dTMP biosynthetic process [mutant phenotype: PMID 15322254]
2. dUTP diphosphatase activity, enabled by DUT [direct assay: PMID 8631816]
Other statements:
- DUT
- DUT (located in nucleus) [direct assay: PMID 8631816]
- dTMP biosynthetic process
- molecular_function

Gene products: DUT

Model: DUT (HGNC:3078)